Organism: Homo sapiens
Source: TFcensus, tissue

Members (17):
- ATF5, HHEX, HIC2, KLF1, KLF3, LYL1, NFE2, NR1H4, NSD2, PEG3, RREB1, TAL1, TFDP1, TP53, ZIM2, ZNF22, ZNF451

Category: fetal.liver